6-cyano-4-(N-ethylsulfonyl-N-methylamino)-3-hydroxy-2,2-dimethylchromane
Mus musculus, Comparative Toxicogenomics Database, MeSH C103474

Interactions in context:
- 6-cyano-4-(N-ethylsulfonyl-N-methylamino)-3-hydroxy-2,2-dimethylchromane inhibits the reaction [[KCNQ1 protein binds to KCNE3 protein] which affects the transport of Potassium] (PMID 11527966)
